Organism: Acinetobacter baumannii (strain AB307-0294)

Sub-pathway: (S)-dihydroorotate from bicarbonate
Step 2 of 3: Aspartate carbamoyltransferase catalytic subunit, gene pyrB (ABBFA_002386), UniProt B7GWH6, EC 2.1.3.2
  carbamoyl phosphate + L-aspartate = N-carbamoyl-L-aspartate + phosphate + H(+) [RHEA:20013]
  Evidence for the pathway: by sequence model
Step 3 of 3: Dihydroorotase, gene pyrC (ABBFA_002478), UniProt B7GX48, EC 3.5.2.3
  (S)-dihydroorotate + H2O = N-carbamoyl-L-aspartate + H(+) [RHEA:24296]
  Cofactors: Zn(2+)
  Evidence for the pathway: by sequence model

Sub-pathway: orotate from (S)-dihydroorotate (quinone route)
Step 1 of 1: Dihydroorotate dehydrogenase (quinone), gene pyrD (ABBFA_001187), UniProt B7GZW7, EC 1.3.5.2
  (S)-dihydroorotate + a quinone = orotate + a quinol [RHEA:30187]
  Cofactors: FMN
  Location: Cell membrane; Peripheral membrane protein
  Evidence for the pathway: by sequence model

Sub-pathway: UMP from orotate
Step 1 of 2: Orotate phosphoribosyltransferase, gene pyrE (ABBFA_000141), UniProt B7GV69, EC 2.4.2.10
  orotidine 5'-phosphate + diphosphate = orotate + 5-phospho-alpha-D-ribose 1-diphosphate [RHEA:10380]
  Cofactors: Mg(2+)
  Evidence for the pathway: by sequence model
Step 2 of 2: Orotidine 5'-phosphate decarboxylase, gene pyrF (ABBFA_001901), UniProt B7H3K6, EC 4.1.1.23
  orotidine 5'-phosphate + H(+) = UMP + CO2 [RHEA:11596]
  Function: Catalyzes the decarboxylation of orotidine 5'-monophosphate (OMP) to uridine 5'-monophosphate (UMP).
  Evidence for the pathway: by sequence model

Pathway: UMP biosynthesis via de novo pathway (pyrimidine metabolism) in Acinetobacter baumannii (strain AB307-0294).
